Removal of aminoterminal propeptides from gamma-carboxylated proteins

Organism: Homo sapiens
Source: Reactome R-HSA-159782; GO: protein processing (GO:0016485)

Part of: Gamma-carboxylation, transport, and amino-terminal cleavage of proteins

Furin is an endopeptidase localized to the Golgi membrane that cleaves many proteins on the carboxyterminal side of the sequence motif Arg-[any residue]-(Lys or Arg)-Arg (Jones et al. 1995; Leduc et al. 1992). In the case of gamma-carboxylated proteins, if this cleavage does not occur, the proteins are still secreted but do not function properly (Bristol et al. 1993; Lind et al. 1997; Wasley et al. 1993). The aminoterminal fragments, "propeptides", generated in this reaction have no known function; the carboxylated, cleaved proteins are delivered to the cell membrane or secreted from the cell.
References, PMID: 1629222, 8846780, 9108399, 8473289, 8463288

Steps (the source gives no order):

Step 1: Furin cleaves pro-protein C to protein C
Furin, associated with the Golgi membrane, cleaves pro-protein C to form mature, gamma-carboxylated protein C (Wasley et al. 1993).
Inputs: pro-protein C
Outputs: protein C + PROC(33-42)
Location: Golgi lumen
Catalysed by: Furin [Golgi membrane], serine-type endopeptidase activity (EC 3.4.21.-)
Where:
  pro-protein C = complex of PROC(200-461), 8xCbxE-3D-PROC(33-197)
  8xCbxE-3D-PROC(33-197): with L-gamma-carboxyglutamic acid at 71, L-gamma-carboxyglutamic acid at 68, L-gamma-carboxyglutamic acid at 67, L-gamma-carboxyglutamic acid at 62, L-gamma-carboxyglutamic acid at 61, L-gamma-carboxyglutamic acid at 58, L-gamma-carboxyglutamic acid at 56, L-gamma-carboxyglutamic acid at 49, (2S,3R)-3-hydroxyaspartic acid at 113
  protein C = complex of PROC(200-461), 8xCbxE-3D-PROC(43-197)
  8xCbxE-3D-PROC(43-197): with L-gamma-carboxyglutamic acid at 71, L-gamma-carboxyglutamic acid at 68, L-gamma-carboxyglutamic acid at 67, L-gamma-carboxyglutamic acid at 62, L-gamma-carboxyglutamic acid at 61, L-gamma-carboxyglutamic acid at 58, L-gamma-carboxyglutamic acid at 56, L-gamma-carboxyglutamic acid at 49, (2S,3R)-3-hydroxyaspartic acid at 113
References, PMID: 8473289
Follows, from another pathway: Gamma-carboxy pro-protein C transport from the endoplasmic reticulum to the Golgi apparatus (in Transport of gamma-carboxylated protein precursors from the endoplasmic reticulum to the Golgi apparatus)

Step 2: Furin cleaves pro-protein S to protein S
Furin, associated with the Golgi membrane, cleaves pro-protein S to form mature, gamma-carboxylated protein S (Wasley et al. 1993).
Inputs: 11xCbxE-PROS1(25-676) [Golgi membrane]
Outputs: PROS1(25-41) [Golgi lumen] + 11xCbxE-PROS1 [Golgi membrane]
Catalysed by: Furin [Golgi membrane], serine-type endopeptidase activity (EC 3.4.21.-)
Where:
  11xCbxE-PROS1(25-676): with L-gamma-carboxyglutamic acid at 77, L-gamma-carboxyglutamic acid at 73, L-gamma-carboxyglutamic acid at 70, L-gamma-carboxyglutamic acid at 67, L-gamma-carboxyglutamic acid at 66, L-gamma-carboxyglutamic acid at 61, L-gamma-carboxyglutamic acid at 60, L-gamma-carboxyglutamic acid at 57, L-gamma-carboxyglutamic acid at 55, L-gamma-carboxyglutamic acid at 48, L-gamma-carboxyglutamic acid at 47
  11xCbxE-PROS1: with L-gamma-carboxyglutamic acid at 77, L-gamma-carboxyglutamic acid at 73, L-gamma-carboxyglutamic acid at 70, L-gamma-carboxyglutamic acid at 67, L-gamma-carboxyglutamic acid at 66, L-gamma-carboxyglutamic acid at 61, L-gamma-carboxyglutamic acid at 60, L-gamma-carboxyglutamic acid at 57, L-gamma-carboxyglutamic acid at 55, L-gamma-carboxyglutamic acid at 48, L-gamma-carboxyglutamic acid at 47
References, PMID: 8473289
Follows, from another pathway: Gamma-carboxy pro-protein S transport from the endoplasmic reticulum to the Golgi apparatus (in Transport of gamma-carboxylated protein precursors from the endoplasmic reticulum to the Golgi apparatus)

Step 3: Furin cleaves pro-GAS6 to GAS6
Furin, associated with the Golgi membrane, cleaves pro-GAS6 to form mature, gamma-carboxylated GAS6 (Wasley et al. 1993).
Inputs: pro-GAS6
Outputs: 11xCbxE-GAS6(39-678) + GAS6(31-38)
Location: Golgi lumen
Catalysed by: Furin [Golgi membrane], serine-type endopeptidase activity (EC 3.4.21.-)
Where:
  pro-GAS6: with L-gamma-carboxyglutamic acid at 54, L-gamma-carboxyglutamic acid at 55, L-gamma-carboxyglutamic acid at 62, L-gamma-carboxyglutamic acid at 64, L-gamma-carboxyglutamic acid at 67, L-gamma-carboxyglutamic acid at 68, L-gamma-carboxyglutamic acid at 73, L-gamma-carboxyglutamic acid at 74, L-gamma-carboxyglutamic acid at 77, L-gamma-carboxyglutamic acid at 80, L-gamma-carboxyglutamic acid at 84
  11xCbxE-GAS6(39-678): with L-gamma-carboxyglutamic acid at 54, L-gamma-carboxyglutamic acid at 55, L-gamma-carboxyglutamic acid at 62, L-gamma-carboxyglutamic acid at 64, L-gamma-carboxyglutamic acid at 67, L-gamma-carboxyglutamic acid at 68, L-gamma-carboxyglutamic acid at 73, L-gamma-carboxyglutamic acid at 74, L-gamma-carboxyglutamic acid at 77, L-gamma-carboxyglutamic acid at 80, L-gamma-carboxyglutamic acid at 84
References, PMID: 8473289
Follows, from another pathway: Gamma-carboxy pro-GAS6 transport from the endoplasmic reticulum to the Golgi apparatus (in Transport of gamma-carboxylated protein precursors from the endoplasmic reticulum to the Golgi apparatus)

Step 4: Furin cleaves pro-BGLAP to BGLAP
Furin, associated with the Golgi membrane, cleaves pro-BGLAP to form mature, gamma-carboxylated BGLAP (osteocalcin) (Wasley et al. 1993).
Inputs: 3xCbxE-BGLAP(24-100)
Outputs: 3xCbxE-BGLAP(52-100) + BGLAP(24-51)
Location: Golgi lumen
Catalysed by: Furin [Golgi membrane], serine-type endopeptidase activity (EC 3.4.21.-)
Where:
  3xCbxE-BGLAP(24-100): with L-gamma-carboxyglutamic acid at 68, L-gamma-carboxyglutamic acid at 72, L-gamma-carboxyglutamic acid at 75
  3xCbxE-BGLAP(52-100): with L-gamma-carboxyglutamic acid at 68, L-gamma-carboxyglutamic acid at 72, L-gamma-carboxyglutamic acid at 75
References, PMID: 8473289
Follows, from another pathway: Gamma-carboxy pro-BGLAP transport from the endoplasmic reticulum to the Golgi apparatus (in Transport of gamma-carboxylated protein precursors from the endoplasmic reticulum to the Golgi apparatus)

Step 5: Furin cleaves pro-factor X to factor X
Furin, associated with the Golgi membrane, cleaves pro-factor X to form mature, gamma-carboxylated factor X (Wasley et al. 1993).
Inputs: pro-factor X
Outputs: F10(32-40) + factor X
Location: Golgi lumen
Catalysed by: Furin [Golgi membrane], serine-type endopeptidase activity (EC 3.4.21.-)
Where:
  pro-factor X = complex of F10(183-488), 11xCbxE-3D-F10(32-179)
  11xCbxE-3D-F10(32-179): with L-gamma-carboxyglutamic acid at 79, L-gamma-carboxyglutamic acid at 72, L-gamma-carboxyglutamic acid at 69, L-gamma-carboxyglutamic acid at 66, L-gamma-carboxyglutamic acid at 65, L-gamma-carboxyglutamic acid at 60, L-gamma-carboxyglutamic acid at 59, L-gamma-carboxyglutamic acid at 56, L-gamma-carboxyglutamic acid at 54, L-gamma-carboxyglutamic acid at 47, L-gamma-carboxyglutamic acid at 46, (2S,3R)-3-hydroxyaspartic acid at 103
  factor X = complex of F10(183-488), 11xCbxE-3D-F10(41-179)
  11xCbxE-3D-F10(41-179): with L-gamma-carboxyglutamic acid at 79, L-gamma-carboxyglutamic acid at 72, L-gamma-carboxyglutamic acid at 69, L-gamma-carboxyglutamic acid at 66, L-gamma-carboxyglutamic acid at 65, L-gamma-carboxyglutamic acid at 60, L-gamma-carboxyglutamic acid at 59, L-gamma-carboxyglutamic acid at 56, L-gamma-carboxyglutamic acid at 54, L-gamma-carboxyglutamic acid at 47, (2S,3R)-3-hydroxyaspartic acid at 103, L-gamma-carboxyglutamic acid at 46
References, PMID: 8473289
Follows, from another pathway: Gamma-carboxy pro-factor X transport from the endoplasmic reticulum to the Golgi apparatus (in Transport of gamma-carboxylated protein precursors from the endoplasmic reticulum to the Golgi apparatus)

Step 6: Furin cleaves pro-prothrombin to prothrombin
Furin, associated with the Golgi membrane, cleaves pro-prothrombin to form mature, gamma-carboxylated prothrombin (Wasley et al. 1993).
Inputs: 10xCbxE-F2(25-622)
Outputs: F2(25-43) + 10xCbxE-F2
Location: Golgi lumen
Catalysed by: Furin [Golgi membrane], serine-type endopeptidase activity (EC 3.4.21.-)
Where:
  10xCbxE-F2(25-622): with L-gamma-carboxyglutamic acid at 75, L-gamma-carboxyglutamic acid at 72, L-gamma-carboxyglutamic acid at 69, L-gamma-carboxyglutamic acid at 68, L-gamma-carboxyglutamic acid at 63, L-gamma-carboxyglutamic acid at 62, L-gamma-carboxyglutamic acid at 59, L-gamma-carboxyglutamic acid at 57, L-gamma-carboxyglutamic acid at 50, L-gamma-carboxyglutamic acid at 49
  10xCbxE-F2: with L-gamma-carboxyglutamic acid at 75, L-gamma-carboxyglutamic acid at 72, L-gamma-carboxyglutamic acid at 69, L-gamma-carboxyglutamic acid at 68, L-gamma-carboxyglutamic acid at 63, L-gamma-carboxyglutamic acid at 62, L-gamma-carboxyglutamic acid at 59, L-gamma-carboxyglutamic acid at 57, L-gamma-carboxyglutamic acid at 50, L-gamma-carboxyglutamic acid at 49
References, PMID: 8473289
Follows, from another pathway: Gamma-carboxy pro-prothrombin transport from the endoplasmic reticulum to the Golgi apparatus (in Transport of gamma-carboxylated protein precursors from the endoplasmic reticulum to the Golgi apparatus)

Step 7: Furin cleaves pro-protein Z to protein Z
Furin, associated with the Golgi membrane, cleaves pro-protein Z to form mature, gamma-carboxylated protein Z (Wasley et al. 1993).
Inputs: 13xCbxE-PROZ(24-400)
Outputs: 13xCbxE-PROZ + PROZ(24-40)
Location: Golgi lumen
Catalysed by: Furin [Golgi membrane], serine-type endopeptidase activity (EC 3.4.21.-)
Where:
  13xCbxE-PROZ(24-400): with L-gamma-carboxyglutamic acid at 47, L-gamma-carboxyglutamic acid at 48, L-gamma-carboxyglutamic acid at 51, L-gamma-carboxyglutamic acid at 55, L-gamma-carboxyglutamic acid at 57, L-gamma-carboxyglutamic acid at 60, L-gamma-carboxyglutamic acid at 61, L-gamma-carboxyglutamic acid at 66, L-gamma-carboxyglutamic acid at 67, L-gamma-carboxyglutamic acid at 70, L-gamma-carboxyglutamic acid at 73, L-gamma-carboxyglutamic acid at 75, L-gamma-carboxyglutamic acid at 80
  13xCbxE-PROZ: with L-gamma-carboxyglutamic acid at 47, L-gamma-carboxyglutamic acid at 48, L-gamma-carboxyglutamic acid at 51, L-gamma-carboxyglutamic acid at 55, L-gamma-carboxyglutamic acid at 57, L-gamma-carboxyglutamic acid at 60, L-gamma-carboxyglutamic acid at 61, L-gamma-carboxyglutamic acid at 66, L-gamma-carboxyglutamic acid at 67, L-gamma-carboxyglutamic acid at 70, L-gamma-carboxyglutamic acid at 73, L-gamma-carboxyglutamic acid at 75, L-gamma-carboxyglutamic acid at 80
References, PMID: 8473289
Follows, from another pathway: Gamma-carboxy pro-protein Z transport from the endoplasmic reticulum to the Golgi apparatus (in Transport of gamma-carboxylated protein precursors from the endoplasmic reticulum to the Golgi apparatus)

Step 8: Furin cleaves pro-factor IX to factor IX
Furin, associated with the Golgi membrane, cleaves pro-factor IX to form mature, gamma-carboxylated factor IX (Wasley et al. 1993).
Inputs: 12xCbxE-3D-F9(29-461)
Outputs: F9(29-46) + 12xCbxE-3D-F9(47-461)
Location: Golgi lumen
Catalysed by: Furin [Golgi membrane], serine-type endopeptidase activity (EC 3.4.21.-)
Where:
  12xCbxE-3D-F9(29-461): with L-gamma-carboxyglutamic acid at 86, L-gamma-carboxyglutamic acid at 82, L-gamma-carboxyglutamic acid at 79, L-gamma-carboxyglutamic acid at 76, L-gamma-carboxyglutamic acid at 73, L-gamma-carboxyglutamic acid at 72, L-gamma-carboxyglutamic acid at 67, L-gamma-carboxyglutamic acid at 66, L-gamma-carboxyglutamic acid at 63, L-gamma-carboxyglutamic acid at 61, L-gamma-carboxyglutamic acid at 54, L-gamma-carboxyglutamic acid at 53, (2S,3R)-3-hydroxyaspartic acid at 110
  12xCbxE-3D-F9(47-461): with L-gamma-carboxyglutamic acid at 86, L-gamma-carboxyglutamic acid at 82, L-gamma-carboxyglutamic acid at 79, L-gamma-carboxyglutamic acid at 76, L-gamma-carboxyglutamic acid at 73, L-gamma-carboxyglutamic acid at 72, L-gamma-carboxyglutamic acid at 67, L-gamma-carboxyglutamic acid at 66, L-gamma-carboxyglutamic acid at 63, L-gamma-carboxyglutamic acid at 61, L-gamma-carboxyglutamic acid at 54, L-gamma-carboxyglutamic acid at 53, (2S,3R)-3-hydroxyaspartic acid at 110
References, PMID: 8473289
Follows, from another pathway: Gamma-carboxy pro-factor IX transport from the endoplasmic reticulum to the Golgi apparatus (in Transport of gamma-carboxylated protein precursors from the endoplasmic reticulum to the Golgi apparatus)

Step 9: Furin cleaves pro-factor VII to factor VII
Furin, associated with the Golgi membrane, cleaves pro-factor VII to form mature, gamma-carboxylated factor VII (Wasley et al. 1993).
Inputs: 9xCbxE-F7(21-466)
Outputs: 9xCbxE-F7(61-466) + F7(21-60)
Location: Golgi lumen
Catalysed by: Furin [Golgi membrane], serine-type endopeptidase activity (EC 3.4.21.-)
Where:
  9xCbxE-F7(21-466): with L-gamma-carboxyglutamic acid at 95, L-gamma-carboxyglutamic acid at 89, L-gamma-carboxyglutamic acid at 86, L-gamma-carboxyglutamic acid at 85, L-gamma-carboxyglutamic acid at 80, L-gamma-carboxyglutamic acid at 79, L-gamma-carboxyglutamic acid at 76, L-gamma-carboxyglutamic acid at 74, L-gamma-carboxyglutamic acid at 67
  9xCbxE-F7(61-466): with L-gamma-carboxyglutamic acid at 95, L-gamma-carboxyglutamic acid at 89, L-gamma-carboxyglutamic acid at 86, L-gamma-carboxyglutamic acid at 85, L-gamma-carboxyglutamic acid at 80, L-gamma-carboxyglutamic acid at 79, L-gamma-carboxyglutamic acid at 76, L-gamma-carboxyglutamic acid at 74, L-gamma-carboxyglutamic acid at 67
References, PMID: 8473289
Follows, from another pathway: Gamma-carboxy pro-factor VII transport from the endoplasmic reticulum to the Golgi apparatus (in Transport of gamma-carboxylated protein precursors from the endoplasmic reticulum to the Golgi apparatus)

Members (10): BGLAP, F10, F2, F7, F9, FURIN, GAS6, PROC, PROS1, PROZ